Pathway: 7,8-dihydroneopterin triphosphate biosynthesis
Organism: Haemophilus influenzae (strain ATCC 51907 / DSM 11121 / KW20 / Rd)

Class: Cofactor biosynthesis

Sub-pathway: 7,8-dihydroneopterin triphosphate from GTP
Step 1 of 1: GTP cyclohydrolase 1, gene folE (HI_1447), UniProt P43866, EC 3.5.4.16
  GTP + H2O = 7,8-dihydroneopterin 3'-triphosphate + formate + H(+) [RHEA:17473]
